breviscapine
Homo sapiens, Comparative Toxicogenomics Database, MeSH C061097

Breviscapine results in increased expression of mRNA:
- BAX, CYCS (PMID 32969555)

Breviscapine results in decreased expression of protein:
- BCL2, MKI67 (PMID 32969555)

Breviscapine results in increased cleavage of protein:
- CASP3, CASP9 (PMID 32969555)

Breviscapine results in increased expression of protein:
- BAX (PMID 32969555)

Breviscapine results in decreased expression of mRNA:
- BCL2 (PMID 32969555)

Effects on cell and tissue processes:
- breviscapine results in increased apoptotic process, in Bone and Bones, Cell Line, Tumor (PMID 32969555)
- breviscapine results in decreased cell population proliferation, in Bone and Bones, Cell Line, Tumor (PMID 32969555)
- breviscapine results in decreased cellular metabolic process, in Bone and Bones, Cell Line, Tumor (PMID 32969555)
- [breviscapine affects mitotic cell cycle process] which results in increased G2/M transition of mitotic cell cycle, in Bone and Bones, Cell Line, Tumor (PMID 32969555)
- breviscapine affects mitotic cell cycle process, in Bone and Bones, Cell Line, Tumor (PMID 32969555)
